CACNG8 (Homo sapiens): relations recorded in HumanCyc
The pairs below are inferred automatically from reactions and complexes. Any citations are for those, not for the pair itself.

CACNG8 catalyses a step that follows the step catalysed by SLC24A1 [PMID 1309948, 2457808, 2844759, 5961668, 6218823, 8107964 and 56 more]; SLC8A3 [PMID 1309948, 1374913, 2457808, 2844759, 5961668, 6218823 and 54 more].
CACNG8 catalyses a step that precedes the step catalysed by SLC24A1 [PMID 1309948, 2457808, 2844759, 5961668, 6218823, 8107964 and 56 more]; SLC8A3 [PMID 1309948, 1374913, 2457808, 2844759, 5961668, 6218823 and 54 more].
CACNG8 controls transport of the chemical calcium(2+) [PMID 1309948, 2457808, 2844759, 5961668, 6218823, 8107964 and 49 more].